# HUWE1-associated protein modifying stress responses 2
KEGG ortholog K27700
Symbol: HAPSTR2

Functional classification
* KEGG Orthology (KO) > Brite Hierarchies > Protein families: genetic information processing > Ubiquitin system
* Ubiquitin system > Ubiquitin ligases (E3) > HECT type E3 > HECT type E3 associated proteins

Genes in model organisms
* Homo sapiens (human): HAPSTR2
* Mus musculus (house mouse): Hapstr2
* Rattus norvegicus (rat): Hapstr2

References
* Amici DR et al. The HAPSTR2 retrogene buffers stress signaling and resilience in mammals. Nat Commun 14:152 (2023) PMID:36631436
